Pathway figure: Sphingolipid structure and metabolic pathway
Paper: Sphingolipids and Diagnosis, Prognosis, and Organ Damage in Systemic Lupus Erythematosus. Olivia C. Harden, et al. Front Immunol. 2020;11:586737. PMC7546393, F1
Candidate Homo sapiens genes, from OCR of the figure and alias matching: MBTPS1
